MNXR116917: reaction in the MetaNetX namespace

Reaction: 1-aci-nitro-2-(1H-indol-3-yl)ethane (MNXM1107463) + an oxidized flavin (MNXM729100) + H2O (WATER) = (E)-(indol-3-yl)acetaldehyde oxime (MNXM1364301) + a reduced flavin (MNXM728238) + O2 (MNXM735438)
Not balanced or not checked.

The same reaction in each source database:
- MetaCyc RXN-11413: (E)-(indol-3-yl)acetaldehyde oxime + a reduced [NADPH-hemoprotein reductase] + dioxygen => 1-(1H-indol-3-yl)-2-aci-nitroethane + an oxidized [NADPH-hemoprotein reductase] + H2O
